Compound: L-Glutaminyl-peptide
KEGG compound C02986
Also called: L-Glutaminyl-protein; N-Terminal L-glutaminyl-[protein]

Properties:
  Formula: C7H12N3O4R(C2H2NOR)n

Reactions:
  L-Glutaminyl-peptide <=> 5-Oxoprolyl-peptide + Ammonia (R04058, EC 2.3.2.5)
  L-Glutaminyl-peptide + H2O <=> L-Glutamyl-protein + Ammonia (R11560, EC 3.5.1.122)

Comment:
  Generic compound in reaction hierarchy

Cross-references:
  PubChem: 5895
